Organism: Homo sapiens
Source: PhosphoSitePlus regulatory sites

Modified sites with a known effect (5):
- Y43 phosphorylation: ILGASDPyVRVTLYD | domain C2 | function: protein conformation; enzymatic activity, induced | process: endocytosis, induced; cell growth, induced; signaling pathway regulation | PMID 25292214
- T229 phosphorylation: PTPQDNLtDAENGNI | function: molecular association, regulation; ubiquitination | protein binding: NDFIP1 (induced) | note: Regulates autoubiquitination | PMID 31578285
- Y585 phosphorylation: DGEKGLDyGGVAREW | function: protein conformation; enzymatic activity, induced | process: endocytosis, induced; cell growth, induced; signaling pathway regulation | PMID 25292214
- K667 acetylation: FYKMMLHkPITLHDM | function: molecular association, regulation; ubiquitination; intracellular localization | protein binding: matrix protein VP40 (induced) | note: VP40 VLP production, release of VP40 VLPs, acetylation enhances VP40 ubiquitination, alters VP40 intracellular localization | PMID 34111220
- K1279 ubiquitylation: EQWGTPEkLPRAHTC | domain HECT | function: protein stabilization; molecular association, regulation | process: autophagy, induced | protein binding: USP13 (induced); PIK3C3 (induced) | note: autoregulated K29 linked ubiquitination required for interaction with USP13 and VPS34, deubiquitination and stabilization of VPS3, deubiquitination and stabilization of VPS34, promoting the formation of autophagosomes | PMID 32101753

Protein: NEDD4 (NEDD4 E3 ubiquitin protein ligase)
Protein type: EC 6.3.2.-; EC 6.3.2.19; Ligase; Nuclear receptor co-regulator; UBIQUITIN LIGASE; Ubiquitin conjugating system; Ubiquitin ligase
UniProt: P46934
